Pathway figure: Schematic representation of the heme degradative pathway
Paper: Epoxyeicosatrienoic acids and heme oxygenase-1 interaction attenuates diabetes and metabolic syndrome complications. Angela Burgess, et al. Prostaglandins Other Lipid Mediat. ;97(0):1-16. PMC3261364, F3
